Reaction: 3'-Phosphoadenylyl sulfate + beta-O-Benzyl-N-acetylglucosamine <-> Unknown + Adenosine 3',5'-bisphosphate (SABIO-RK)
MetaNetX Reaction: MNXR131433

Homo sapiens: Sulfotransferases (EC 2.8.2), CHST5 (Q9GZS9). Source: Characterization and mutagenesis of Gal/GlcNAc-6-O-sulfotransferases (PMID 12501187).
  - 3'-Phosphoadenylyl sulfate + beta-O-Benzyl-N-acetylglucosamine => Adenosine 3',5'-bisphosphate + Unknown; activated by Mg2+, ATP; rate law Michaelis-Menten; recombinant; pH 7, 22 °C; kcat 0.005167 ± 0.0007333 s^-1, concentration(Mg2+) 0.002 M, concentration(beta-O-Benzyl-N-acetylglucosamine) 0.001 M, Km(3'-Phosphoadenylyl sulfate) 7.5e-05 ± 1.85e-05 M, concentration(3'-Phosphoadenylyl sulfate) 5e-06 to 0.00012 M, concentration(ATP) 5e-05 M, concentration(unknown compound) 0.005 to 0.015 mg/ml, kcat/Km(3'-Phosphoadenylyl sulfate) 68.33 ± 20 M^-1 s^-1
Homo sapiens: Sulfotransferases (EC 2.8.2), CHST2 (Q9Y4C5). Source: Characterization and mutagenesis of Gal/GlcNAc-6-O-sulfotransferases (PMID 12501187).
  - beta-O-Benzyl-N-acetylglucosamine + 3'-Phosphoadenylyl sulfate => Unknown + Adenosine 3',5'-bisphosphate; activated by Mg2+, ATP
  - beta-O-Benzyl-N-acetylglucosamine + 3'-Phosphoadenylyl sulfate => Adenosine 3',5'-bisphosphate + Unknown; activated by Mg2+, ATP; rate law Michaelis-Menten; recombinant; pH 7, 22 °C; concentration(Mg2+) 0.005 M, kcat/Km(beta-O-Benzyl-N-acetylglucosamine) 1.165 ± 0.2183 M^-1 s^-1, concentration(beta-O-Benzyl-N-acetylglucosamine) 0.00028 to 0.00452 M, concentration(unknown compound) 0.005 to 0.015 mg/ml, concentration(ATP) 0.001 M, Km(beta-O-Benzyl-N-acetylglucosamine) 0.0014 ± 0.00024 M, kcat 0.001583 ± 0.0001167 s^-1, concentration(3'-Phosphoadenylyl sulfate) 3.15e-06 M
  - 3'-Phosphoadenylyl sulfate + beta-O-Benzyl-N-acetylglucosamine => Adenosine 3',5'-bisphosphate + Unknown; activated by Mg2+, ATP